Pathway: 3-phenylpropanoate degradation
Organism: Mycobacterium sp. (strain KMS)

Class: Aromatic compound metabolism

Member: 3-(3-hydroxy-phenyl)propionate/3-hydroxycinnamic acid hydroxylase, gene mhpA (Mkms_3859), UniProt A1UJP4, EC 1.14.13.127
  3-(3-hydroxyphenyl)propanoate + NADH + O2 + H(+) = 3-(2,3-dihydroxyphenyl)propanoate + NAD(+) + H2O [RHEA:24785]
  (2E)-3-(3-hydroxyphenyl)prop-2-enoate + NADH + O2 + H(+) = (2E)-3-(2,3-dihydroxyphenyl)prop-2-enoate + NAD(+) + H2O [RHEA:27846]
  Cofactors: FAD
  Function: Catalyzes the insertion of one atom of molecular oxygen into position 2 of the phenyl ring of 3-(3-hydroxyphenyl)propionate (3-HPP) and hydroxycinnamic acid (3HCI).
  Evidence for the pathway: by sequence model
Member: 2,3-dihydroxyphenylpropionate/2,3-dihydroxicinnamic acid 1,2-dioxygenase, gene mhpB (Mkms_3858), UniProt A1UJP3, EC 1.13.11.16
  3-(2,3-dihydroxyphenyl)propanoate + O2 = (2Z,4E)-2-hydroxy-6-oxonona-2,4-dienedioate + H(+) [RHEA:23840]
  (2E)-3-(2,3-dihydroxyphenyl)prop-2-enoate + O2 = (2Z,4E,7E)-2-hydroxy-6-oxonona-2,4,7-trienedioate + H(+) [RHEA:25054]
  Cofactors: Fe(2+)
  Evidence for the pathway: by sequence model
